Relations of Homo sapiens GLOD5 in Comparative Toxicogenomics Database, through Pathway Commons

GLOD5 is affected by benzo[a]pyrene [PMID 27901495, 32234424].